Organism: Homo sapiens
Source: PhosphoSitePlus regulatory sites

Modified sites with a known effect (1):
- S1077 phosphorylation: RPLERRSsWYVDASD | function: intracellular localization | process: carcinogenesis, induced; cell growth, induced | PMID 38233384

Protein: INF2 (inverted formin 2)
Protein type: Unknown function
UniProt: Q27J81
